pantoate-beta-alanine ligase (EC 6.3.2.1): catalytic mechanism

Pantothenate synthetase (PS), isolated from Mycobacterium tuberculosis, catalyses the ATP-dependent condensation between pantoate and beta-alanine to form pantothenate. This is the last step in the biosynthesis of pantothenate, which is required for CoA synthesis. The reaction proceeds by a Bi Uni Uni Bi Ping Pong kinetic mechanism. PS is a potential drug target for the treatment of tuberculosis.
Reference protein: Pantothenate synthetase, panC (P9WIL5) of Mycobacterium tuberculosis (strain ATCC 25618 / H37Rv)
Reaction: beta-alanine zwitterion (CHEBI:57966) + ATP(4-) (CHEBI:30616) + (R)-pantoate (CHEBI:15980) => (R)-pantothenate (CHEBI:29032) + adenosine 5'-monophosphate(2-) (CHEBI:456215) + diphosphate(3-) (CHEBI:33019) + hydron (CHEBI:15378)

Catalytic residues:
- Asp89 (Asp89 in PDB 2a84 chain A, CATH 3.40.50.620), main-N: metal ligand
- Met40 (Met40 in PDB 2a84 chain A, CATH 3.40.50.620), main-N: electrostatic stabiliser
- His44 (His44 in PDB 2a84 chain A, CATH 3.40.50.620): electrostatic stabiliser, hydrogen bond donor, van der waals interaction
- His47 (His47 in PDB 2a84 chain A, CATH 3.40.50.620): electrostatic stabiliser, hydrogen bond acceptor, hydrogen bond donor, proton acceptor, proton donor, van der waals interaction
- Arg198 (Arg198 in PDB 2a84 chain A, CATH 3.30.1300.10): electrostatic stabiliser, hydrogen bond donor
- Ser196 (Ser196 in PDB 2a84 chain A, CATH 3.30.1300.10): electrostatic stabiliser, hydrogen bond donor
- Ser197 (Ser197 in PDB 2a84 chain A, CATH 3.30.1300.10): electrostatic stabiliser, hydrogen bond donor
- Lys160 (Lys160 in PDB 2a84 chain A, CATH 3.40.50.620): electrostatic stabiliser
- Asp88 (Asp88 in PDB 2a84 chain A, CATH 3.40.50.620): metal ligand
- Gln92 (Gln92 in PDB 2a84 chain A, CATH 3.40.50.620): metal ligand

Mechanism proposal 1 (rating 3 of 3): The carboxyl oxygen of pantoate attacks the alpha-phosphate of ATP in an in-line nucleophilic attack to give pantoyl adenylate and pyrophosphate. The transition state is stabilised by a number of interactions with residues and with a magnesium ion bound to the three phosphate groups. His47 donates a proton to the pyrophosphate leaving group. The amino group of beta-alanine is the nucleophile for attack on the carbonyl carbon of pantoyl adenylate to give pantothenate and AMP.
Step 1. The carboxylate oxygen is involved in in-line nucleophilic attack on the alpha-phosphate of ATP to produce pyrophosphate and a pantoyl adenylate intermediate. The pyrophosphate is protonated by His147.
Step 2. The phosphate group of the pantoyl adenylate forms a hydrogen-bond with the amine group of the beta-alanine substrate, deprotonating it to make the beta-alanine a better nucleophile
Step 3. Beta-alanine initiates a nucleophilic attack on the carbonyl of the pantoyl adenylate intermediate to form a tetrahedral intermediate.
Step 4. The tetrahedral intermediate collapses to eliminate AMP and the product, pantothenate, which almost immediately dissociates from the active site.
Step 5. His47 deprotonates water in an inferred return step.
Chemical components: bimolecular nucleophilic addition, inferred reaction step, native state of enzyme regenerated, bimolecular nucleophilic substitution, unimolecular elimination by the conjugate base, proton transfer
References: Crystal Structure of the Pantothenate Synthetase fromMycobacterium tuberculosis, Snapshots of the Enzyme in Action†,‡ (PMID:16460002); The P-loop — a common motif in ATP- and GTP-binding proteins (PMID:2126155); Crystal structures of a pantothenate synthetase fromM. tuberculosisand its complexes with substrates and a reaction intermediate (PMID:12717031); Investigation of transition-state stabilization by residues histidine-45 and threonine-40 in the tyrosyl-tRNA synthetase (PMID:3126804); Active Site Residues inMycobacterium tuberculosisPantothenate Synthetase Required in the Formation and Stabilization of the Adenylate Intermediate† (PMID:15170354); Reaction intermediate analogues as bisubstrate inhibitors of pantothenate synthetase (PMID:24507827); Inhibition ofMycobacterium tuberculosisPantothenate Synthetase by Analogues of the Reaction Intermediate (PMID:18821554); Substrate-Induced Closing of the Active Site Revealed by the Crystal Structure of Pantothenate Synthetase fromStaphylococcus aureus (PMID:20568730)
